MNXR201927: reaction in the MetaNetX namespace

Reaction: UTP (MNXM1101474) [side 1] + dCDP (MNXM411) [side 2] = UTP (MNXM1101474) [side 2] + dCDP (MNXM411) [side 1]
Mass and charge balanced. Transport between compartments.
Compounds:
- UTP (MNXM1101474; chebi:46398), C9H11N2O15P3, charge -4, SMILES O=C1C=CN([C@@H]2O[C@H](COP(=O)([O-])OP(=O)([O-])OP(=O)([O-])[O-])[C@@H](O)[C@H]2O)C(=O)N1
- dCDP (MNXM411; chebi:58593), C9H12N3O10P2, charge -3, SMILES NC1=NC(=O)N([C@H]2C[C@H](O)[C@@H](COP(=O)([O-])OP(=O)([O-])[O-])O2)C=C1

The same reaction in each source database:
- Rhea 73543: dCDP(out) + UTP(in) = dCDP(in) + UTP(out)
